Pathway: peptidoglycan biosynthesis
Organism: Salmonella paratyphi A (strain ATCC 9150 / SARB42)

Class: Cell wall biogenesis

Member: D-alanine--D-alanine ligase, gene ddl (SPA0132), UniProt Q5PDC6, EC 6.3.2.4
  2 D-alanine + ATP = D-alanyl-D-alanine + ADP + phosphate + H(+) [RHEA:11224]
  Cofactors: Mg(2+), Mn(2+)
  Location: Cytoplasm
  Function: Cell wall formation.
  Evidence for the pathway: by sequence model
Member: Phospho-N-acetylmuramoyl-pentapeptide-transferase, gene mraY (SPA0127), UniProt Q5PDC3, EC 2.7.8.13
  UDP-N-acetyl-alpha-D-muramoyl-L-alanyl-gamma-D-glutamyl-meso-2,6-diaminopimeloyl-D-alanyl-D-alanine + di-trans,octa-cis-undecaprenyl phosphate = di-trans,octa-cis-undecaprenyl diphospho-N-acetyl-alpha-D-muramoyl-L-alanyl-D-glutamyl-meso-2,6-diaminopimeloyl-D-alanyl-D-alanine + UMP [RHEA:28386]
  Cofactors: Mg(2+)
  Location: Cell inner membrane; Multi-pass membrane protein
  Function: Catalyzes the initial step of the lipid cycle reactions in the biosynthesis of the cell wall peptidoglycan: transfers peptidoglycan precursor phospho-MurNAc-pentapeptide from UDP-MurNAc-pentapeptide onto the lipid carrier undecaprenyl phosphate, yielding undecaprenyl-pyrophosphoryl-MurNAc-pentapeptide, known as lipid I.
  Evidence for the pathway: by sequence model
Member: Biosynthetic peptidoglycan transglycosylase, gene mtgA (SPA3193), UniProt Q3V7K4, EC 2.4.99.28
  [GlcNAc-(1->4)-Mur2Ac(oyl-L-Ala-gamma-D-Glu-L-Lys-D-Ala-D-Ala)](n)-di-trans,octa-cis-undecaprenyl diphosphate + beta-D-GlcNAc-(1->4)-Mur2Ac(oyl-L-Ala-gamma-D-Glu-L-Lys-D-Ala-D-Ala)-di-trans,octa-cis-undecaprenyl diphosphate = [GlcNAc-(1->4)-Mur2Ac(oyl-L-Ala-gamma-D-Glu-L-Lys-D-Ala-D-Ala)](n+1)-di-trans,octa-cis-undecaprenyl diphosphate + di-trans,octa-cis-undecaprenyl diphosphate + H(+) [RHEA:23708]
  Location: Cell inner membrane; Single-pass membrane protein
  Evidence for the pathway: by sequence model
Member: UDP-N-acetylglucosamine 1-carboxyvinyltransferase, gene murA (SPA3174), UniProt Q5PLD1, EC 2.5.1.7
  phosphoenolpyruvate + UDP-N-acetyl-alpha-D-glucosamine = UDP-N-acetyl-3-O-(1-carboxyvinyl)-alpha-D-glucosamine + phosphate [RHEA:18681]
  Location: Cytoplasm
  Function: Cell wall formation. Adds enolpyruvyl to UDP-N-acetylglucosamine.
  Evidence for the pathway: by sequence model
Member: UDP-N-acetylenolpyruvoylglucosamine reductase, gene murB (SPA3976), UniProt Q5PK78, EC 1.3.1.98
  UDP-N-acetyl-alpha-D-muramate + NADP(+) = UDP-N-acetyl-3-O-(1-carboxyvinyl)-alpha-D-glucosamine + NADPH + H(+) [RHEA:12248]
  Cofactors: FAD
  Location: Cytoplasm
  Evidence for the pathway: by sequence model
Member: UDP-N-acetylmuramate--L-alanine ligase, gene murC (SPA0131), UniProt Q5PDC7, EC 6.3.2.8
  UDP-N-acetyl-alpha-D-muramate + L-alanine + ATP = UDP-N-acetyl-alpha-D-muramoyl-L-alanine + ADP + phosphate + H(+) [RHEA:23372]
  Location: Cytoplasm
  Evidence for the pathway: by sequence model
Member: UDP-N-acetylmuramoylalanine--D-glutamate ligase, gene murD (SPA0128), UniProt Q5PDC2, EC 6.3.2.9
  UDP-N-acetyl-alpha-D-muramoyl-L-alanine + D-glutamate + ATP = UDP-N-acetyl-alpha-D-muramoyl-L-alanyl-D-glutamate + ADP + phosphate + H(+) [RHEA:16429]
  Location: Cytoplasm
  Function: Cell wall formation. Catalyzes the addition of glutamate to the nucleotide precursor UDP-N-acetylmuramoyl-L-alanine (UMA).
  Evidence for the pathway: by sequence model
Member: UDP-N-acetylmuramoyl-L-alanyl-D-glutamate--2,6-diaminopimelate ligase, gene murE (SPA0125), UniProt Q5PDH1, EC 6.3.2.13
  UDP-N-acetyl-alpha-D-muramoyl-L-alanyl-D-glutamate + meso-2,6-diaminopimelate + ATP = UDP-N-acetyl-alpha-D-muramoyl-L-alanyl-gamma-D-glutamyl-meso-2,6-diaminopimelate + ADP + phosphate + H(+) [RHEA:23676]
  Cofactors: Mg(2+)
  Location: Cytoplasm
  Evidence for the pathway: by sequence model
Member: UDP-N-acetylglucosamine--N-acetylmuramyl-(pentapeptide) pyrophosphoryl-undecaprenol N-acetylglucosamine transferase, gene murG (SPA0130), UniProt Q5PDC8, EC 2.4.1.227
  di-trans,octa-cis-undecaprenyl diphospho-N-acetyl-alpha-D-muramoyl-L-alanyl-D-glutamyl-meso-2,6-diaminopimeloyl-D-alanyl-D-alanine + UDP-N-acetyl-alpha-D-glucosamine = di-trans,octa-cis-undecaprenyl diphospho-[N-acetyl-alpha-D-glucosaminyl-(1->4)]-N-acetyl-alpha-D-muramoyl-L-alanyl-D-glutamyl-meso-2,6-diaminopimeloyl-D-alanyl-D-alanine + UDP + H(+) [RHEA:31227]
  Location: Cell inner membrane; Peripheral membrane protein; Cytoplasmic side
  Function: Cell wall formation. Catalyzes the transfer of a GlcNAc subunit on undecaprenyl-pyrophosphoryl-MurNAc-pentapeptide (lipid intermediate I) to form undecaprenyl-pyrophosphoryl-MurNAc-(pentapeptide)GlcNAc (lipid intermediate II).
  Evidence for the pathway: by sequence model
Member: Glutamate racemase, gene murI (SPA3969), UniProt Q5PK79, EC 5.1.1.3
  L-glutamate = D-glutamate [RHEA:12813]
  Evidence for the pathway: by sequence model
